EC 1.14.13.8: flavin-containing monooxygenase (BRENDA) (part 11 of 14)

Variants (continued):
- unfolding process of a phase I drug metabolizing enzyme, human flavin-containing monooxygenase 3 (hFMO3) and its single nucleotide polymorphic variants (SNPs) V257M, E158K and E308G are analyzed by differential scanning calorimetry (DSC) indicating that the thermal denaturation of the enzyme is irreversible. The melting temperature (Tm) for the wild-type enzyme and its polymorphic variants is in a range from 46°C to 50°C. Also the activation energies of unfolding (Ea) show no significant differences among all proteins investigated (290-328 KJ/mol), except for the E308G variant that shows a significantly higher Ea of 412 KJ/mol. The presence of the bound NADP+ cofactor stabilizes all the variants by shifting the main Tm by 4-5°C for all the proteins, exception made for E308G where no changes are observed; Homo sapiens [Kim 2020]
- A52T (naturally occuring mutation causing trimethylaminuria or fish-odor-syndrome); Homo sapiens [Phillips 2007a]
- C530L (naturally occuring single nucleotide polymorphism of FMO2); Homo sapiens [Phillips 2007a]
- C78A (site-directed mutagenesis, the mutation leads to an increase in KM and kcat compared to wild-type enzyme, but the mutant shows reduced activity compared to wild-type enzyme); Methylophaga sp. [Loncar 2019]
- C78I (site-directed mutagenesis, the mutation leads to an increase in KM and kcat compared to wild-type enzyme, but the mutant shows reduced activity compared to wild-type enzyme); Methylophaga sp. [Loncar 2019]
- C78L (site-directed mutagenesis, the mutant shows reduced activity compared to wild-type enzyme); Methylophaga sp. [Loncar 2019]
- C78V (site-directed mutagenesis, the mutation leads to an increase in KM and kcat compared to wild-type enzyme, but the mutant shows reduced activity compared to wild-type enzyme); Methylophaga sp. [Loncar 2019]
- D132H (KM-value and Vmax of fenthion are nearly identical to the wild-type values, mutant of FMO3); Homo sapiens [Furnes 2004]
- D132H (natural genetic variant of isozyme FMO2, substrate specificity, overview); Homo sapiens [Krueger 2005]
- D132H (naturally occuring single nucleotide polymorphism of FMO3, the mutant shows substrate-dependent reduced activity); Homo sapiens [Phillips 2007a]
- D198E (naturally occuring mutation causing trimethylaminuria or fish-odor-syndrome); Homo sapiens [Phillips 2007a]
- D227K (pKa value 7.3 for N-oxygenation of 10-(N,N-dimethylaminooctyl)2-(trifluoromethyl)phenothiazene, compared with 6.9 for wild-type); Homo sapiens [Motika 2012]
- D36G (naturally occuring single nucleotide polymorphism of FMO2); Homo sapiens [Phillips 2007a]
- down (FMO5 is downregulated in type II diabetes in liver. FMO1 downregulation and inhibition by 3,3'-diindolylmethane); Homo sapiens [Mitchell 2008]
- E132H (natural genetic variant of isozyme FMO2, substrate specificity, overview); Homo sapiens [Krueger 2005]
- E132H/E158K (natural genetic variant of isozyme FMO2, substrate specificity, overview); Homo sapiens [Krueger 2005]
- E158A/E159A (the mutant shows similar activity with trimethylamine compared to the wild-type enzyme); Methylophaga aminisulfidivorans [Alfieri 2008]
- E158K (major naturally occuring structural varainat of isozyme FMO3, the mutant shows increased activity with tamoxifen compared to the wild-type enzyme); Homo sapiens [Krueger 2006b]
- E158K (natural genetic variant of isozymes FMO2 and FMO3, substrate specificity, overview); Homo sapiens [Krueger 2005]
- E158K (naturally occuring genetic variant of isozyme FMO3, and site-directed mutagenesis, the mutant shows reduced activity with sulindac and methyl 4-toyl sulfide compared to the wild-type FMO3); Homo sapiens [Shimizu 2007a]
- E158K (naturally occuring mutation and site-directed mutagenesis, the mutant exhibits a significant increase in all the kinetic parameters measured with substrate tamoxifen with nearly two times faster clearance. The mutation has no effect on the clearance of GSK5182); Homo sapiens [Catucci 2018]
- E158K (naturally occuring mutation not involved in primary trimethylaminuria); Homo sapiens [Yeung 2007]
- E158K (naturally occuring polymorphic variant and site-directed mutagenesis, the melting temperature and activation energy of the mutant is nearly unaltered compared to the wild-type enzyme); Homo sapiens [Kim 2020]
- E158K (naturally occuring polymorphism of FMO3, frequency in different human populations, the mutation has an impact on protein structure, overview); Homo sapiens [Koukouritaki 2007]
- E158K (naturally occuring polymorphism of FMO3, the E158K variant is mostly expressed in African-American and Europeans, the mutant shows reduced activity compared to the wild-type enzyme); Homo sapiens [Bortolussi 2021]
- E158K (naturally occuring single nucleotide polymorphism of FMO3 in Europeans and Asians, the mutation slightly affects enzyme activity, substrate-dependent reduced activity, phenotype, overview); Homo sapiens [Phillips 2008]
- E158K (naturally occuring single nucleotide polymorphism of FMO3, the mutation slightly affects enzyme activity, substrate-dependent reduced activity); Homo sapiens [Phillips 2007a]
- E158K (the mutant shows moderately reduced activity); Homo sapiens [Fennema 2016]
- E158K loss of function mutation of FMO3 results in trimethylaminuria or fish-odor-syndrome, the mutant enzyme is incapable of metabolizing trimethylamine to its non-odorous N-oxide, phenotype, overview; Homo sapiens [Allerston 2007]
- E158K/E308G (natural genetic variant of isozyme FMO2, substrate specificity, overview); Homo sapiens [Krueger 2005]
- E158K/E308G (naturally occuring genetic variant of isozyme FMO3, and site-directed mutagenesis, the mutant shows reduced activity with sulindac and methyl 4-toyl sulfide compared to the wild-type FMO3); Homo sapiens [Shimizu 2007a]
- E158K/E308G (naturally occuring mutation not involved in primary trimethylaminuria); Homo sapiens [Yeung 2007]
- E158K/E308G (naturally occuring polymorphism, in many cases in vivo, altered clinical responses or altered susceptibility to various chemicals due to these sequence variants are observed compared to the carriers of at least one wild-type allele); Homo sapiens [Zhou 2006]
- E158K/E308G (naturally occuring single nucleotide polymorphism of FMO3 in Europeans and Asians, the mutation affects enzyme activity, substrate-dependent reduced activity, phenotype, overview); Homo sapiens [Phillips 2008]
- E158K/E308G (naturally occuring single nucleotide polymorphism of FMO3, the mutation affects enzyme activity, substrate-dependent reduced activity); Homo sapiens [Phillips 2007a]
- E158K/T201K/E308G (naturally occuring genetic variant of isozyme FMO3, and site-directed mutagenesis, the mutant shows reduced activity with sulindac and methyl 4-toyl sulfide compared to the wild-type FMO3); Homo sapiens [Shimizu 2007a]
- E158K/V257M (the naturally occuring polymorphisms reduce the oxidation and clearance of FMO3 substrates such as tyramine, and TMA in vitro, and mutations are highly likely to eliminate the enzyme function in vivo); Homo sapiens [Zhou 2006]
- E24D (naturally occuring polymorphism of FMO3, frequency in different human populations, the mutation has an impact on protein structure, overview, the mutant shows altered substrate specificity compared to the wild-type mutant); Homo sapiens [Koukouritaki 2007]
- E24D (naturally occuring single nucleotide polymorphism of FMO3, the mutant shows reduced activity); Homo sapiens [Phillips 2007a]
- E305X (naturally occuring mutation causing trimethylaminuria or fish-odor-syndrome); Homo sapiens [Phillips 2007a]
- E308G (natural genetic variant of isozyme FMO2, substrate specificity, overview); Homo sapiens [Krueger 2005]
- E308G (naturally occuring mutation and site-directed mutagenesis, the mutant exhibits a significant increase in all the kinetic parameters measured with substrate clomiphene with nearly two times faster clearance. The mutation has no effect on the clearance of GSK5182); Homo sapiens [Catucci 2018]
- E308G (naturally occuring mutation not involved in primary trimethylaminuria); Homo sapiens [Yeung 2007]
- E308G (naturally occuring polymorphic variant and site-directed mutagenesis, the mutant is unable to bind the NADP+ cofactor, it shows a significantly higher energy of unfolding (Ea) compared to wild-type); Homo sapiens [Kim 2020]
- E308G (naturally occuring polymorphism of FMO3, frequency in different human populations, the mutation has an impact on protein structure, overview); Homo sapiens [Koukouritaki 2007]
- E308G (naturally occuring polymorphism of FMO3, the E308G is widely distributed in Asians and Europeans, the mutant shows reduced activity compared to the wild-type enzyme); Homo sapiens [Bortolussi 2021]
- E308G (naturally occuring single nucleotide polymorphism of FMO3 in Europeans and Asians, the mutation slightly affects enzyme activity, substrate-dependent reduced activity, phenotype, overview); Homo sapiens [Phillips 2008]
- E308G (naturally occuring single nucleotide polymorphism of FMO3, the mutation slightly affects enzyme activity, substrate-dependent reduced activity); Homo sapiens [Phillips 2007a]
- E308G (the mutant shows moderately reduced activity); Homo sapiens [Fennema 2016]
- E308G loss of function mutation of FMO3 results in trimethylaminuria or fish-odor-syndrome, the mutant enzyme is incapable of metabolizing trimethylamine to its non-odorous N-oxide, phenotype, overview; Homo sapiens [Allerston 2007]
- E314G (naturally occuring single nucleotide polymorphism of FMO2); Homo sapiens [Phillips 2007a]
- E314X (naturally occuring mutation causing trimethylaminuria or fish-odor-syndrome); Homo sapiens [Phillips 2007a]
- E32K (naturally occuring mutation causing trimethylaminuria or fish-odor-syndrome); Homo sapiens [Phillips 2007a]
- E339Q (naturally occuring single nucleotide polymorphism of FMO4); Homo sapiens [Phillips 2007a]
- E362Q (naturally occuring single nucleotide polymorphism of FMO3); Homo sapiens [Phillips 2007a]
- F182S (naturally occuring single nucleotide polymorphism of FMO2); Homo sapiens [Phillips 2007a]
- F510X (natural genetic variant of isozyme FMO2, substrate specificity, overview); Homo sapiens [Krueger 2005]
- F69Y (naturally occuring single nucleotide polymorphism of FMO2); Homo sapiens [Phillips 2007a]
- F81S (naturally occuring single nucleotide polymorphism of FMO2); Homo sapiens [Phillips 2007a]
- G148X (naturally occuring mutation causing trimethylaminuria or fish-odor-syndrome); Homo sapiens [Phillips 2007a]
- G180V (naturally occuring single nucleotide polymorphism of FMO3, the mutant is similar to the wild-type enzyme); Homo sapiens [Phillips 2007a]
- G182E (pKa value 6.6 for N-oxygenation of 10-(N,N-dimethylaminooctyl)2-(trifluoromethyl)phenothiazene, compared with 6.9 for wild-type); Homo sapiens [Motika 2012]
- G475D (naturally occuring mutation causing trimethylaminuria or fish-odor-syndrome); Homo sapiens [Phillips 2007a]
- G503R (naturally occuring single nucleotide polymorphism of FMO3); Homo sapiens [Phillips 2007a]
- H228Y (pKa value 6.6 for N-oxygenation of 10-(N,N-dimethylaminooctyl)2-(trifluoromethyl)phenothiazene, compared with 7.7 for wild-type); Mus musculus [Motika 2012]
- H360P (site-directed mutagenesis of isozyme FMO1, the mutant shows altered thermal stability and highly increased activity with mercaptoimidazole and chlorpromazine compared to the wild-type FMO1); Homo sapiens [Borbas 2006a]
- H97Q (KM-value for methimazole is 3fold higher than wild-type value, Vmax with methimazole is 1.6fold higher than the wild-type value, KM-value for methyl p-tolyl sulfide is 88% of the wild-type value, Vmax with methyl p-tolyl sulfide is 1.4fold higher than the wild-type value, KM-value for imipramine is is nearly identical to the the wild-type value, Vmax with imipramine is 1.3fold higher than the wild-type value, KM-value for fenthion is 94% of the wild-type value, Vmax with fenthion is 1.3fold higher than the wild-type value, mutant of FMO1); Homo sapiens [Furnes 2004]
- H97Q (natural genetic variant of isozyme FMO1, substrate specificity, overview); Homo sapiens [Krueger 2005]
- H97Q (naturally occuring single nucleotide polymorphism of FMO1, the mutant enzyme is similar to the wild-type enzyme); Homo sapiens [Phillips 2007a]
- I199T (naturally occuring mutation causing trimethylaminuria or fish-odor-syndrome); Homo sapiens [Phillips 2007a]
- I303T (KM-value for methimazole is 2.3fold higher than wild-type value, Vmax with methimazole is 1.8fold higher than the wild-type value, KM-value for methyl p-tolyl sulfide is 86% of the wild-type value, Vmax with methyl p-tolyl sulfide is 1.8fold higher than the wild-type value, KM-value for imipramine is identical to the the wild-type value, Vmax with imipramine is 1.4fold higher than the wild-type value, KM-value for fenthion is 94% of the wild-type value, Vmax with fenthion is 1.6fold higher than the wild-type value, mutant of FMO1); Homo sapiens [Furnes 2004]
- I303T (natural genetic variant of isozyme FMO1, substrate specificity, overview); Homo sapiens [Krueger 2005]
- I303T (naturally occuring single nucleotide polymorphism of FMO1, the mutant enzyme is similar to the wild-type enzyme); Homo sapiens [Phillips 2007a]
- I303V (KM-value for methimazole is identical to the wild-type value, Vmax with methimazole is nearly identical to the wild-type value, KM-value and Vmax for meth is 1,4fold higher than the the wild-type value, Vmax with imipramine is nearly identical to the wild-type value, KM-value and Vmax for fenthion are nearly identical to the wild-type values, mutant of FMO1); Homo sapiens [Furnes 2004]
- I303V (natural genetic variant of isozyme FMO1, substrate specificity, overview); Homo sapiens [Krueger 2005]
- I303V (naturally occuring single nucleotide polymorphism of FMO1, the mutant enzyme is similar to the wild-type enzyme); Homo sapiens [Phillips 2007a]
- I37T (naturally occuring mutation causing trimethylaminuria or fish-odor-syndrome); Homo sapiens [Phillips 2007a]
- I37T (naturally occuring single nucleotide polymorphism of FMO4); Homo sapiens [Phillips 2007a]
- I468M (naturally occuring single nucleotide polymorphism of FMO3); Homo sapiens [Phillips 2007a]
- K158L (Km-value for fenthion is 1.4fold higher than the wild-type value, Vmax for fenthion is nearly identical to the wild-type value, mutant of FMO3); Homo sapiens [Furnes 2004]
- K158L/D132H (Km-value for fenthion is 1.5fold higher than the wild-type value, Vmax for fenthion is 1.5fold higher than the wild-type value, mutant of FMO3); Homo sapiens [Furnes 2004]
- K227D (pKa value 6.6 for N-oxygenation of 10-(N,N-dimethylaminooctyl)2-(trifluoromethyl)phenothiazene, compared with 7.7 for wild-type); Mus musculus [Motika 2012]
- K416N (naturally occuring polymorphism of FMO3, frequency in different human populations, the mutation has an impact on protein structure, overview, the mutant shows altered substrate specificity compared to the wild-type mutant); Homo sapiens [Koukouritaki 2007]
- K416N (naturally occuring single nucleotide polymorphism of FMO3, the mutant shows reduced activity); Homo sapiens [Phillips 2007a]
- L360A (site-directed mutagenesis of isozyme FMO3, the mutant shows altered thermal stability and reduced activity with mercaptoimidazole, chlorpromazine, and 10-[(N,N-dimethylaminopentyl)-2-(trifluoromethyl)]phenothiazine compared to the wild-type FMO3); Homo sapiens [Borbas 2006a]
- L360H (site-directed mutagenesis of isozyme FMO3, the mutant shows altered thermal stability and reduced activity with mercaptoimidazole, chlorpromazine, and 10-[(N,N-dimethylaminopentyl)-2-(trifluoromethyl)]phenothiazine compared to the wild-type FMO3); Homo sapiens [Borbas 2006a]
- L360P (natural genetic variant of isozyme FMO2, substrate specificity, overview); Homo sapiens [Krueger 2005]
- L360P (naturally occuring single nucleotide polymorphism of FMO3, the mutant shows increased activity); Homo sapiens [Phillips 2007a, Phillips 2008]
- L360P (site-directed mutagenesis of isozyme FMO3, the mutant shows altered thermal stability and increased activity with mercaptoimidazole, chlorpromazine, and 10-[(N,N-dimethylaminopentyl)-2-(trifluoromethyl)]phenothiazine compared to the wild-type FMO3); Homo sapiens [Borbas 2006a]
- L360P (the mutation increases catalytic activity); Homo sapiens [Fennema 2016]
- L360Q (site-directed mutagenesis of isozyme FMO3, the mutant shows altered thermal stability and reduced activity with mercaptoimidazole, chlorpromazine, and 10-[(N,N-dimethylaminopentyl)-2-(trifluoromethyl)]phenothiazine compared to the wild-type FMO3); Homo sapiens [Borbas 2006a]
- M15L/S23A (site-directed mutagenesis, combining the two mutations at the N-terminus results in a 3°C increase in apparent melting temperature. Both M15L and S23A are far from the active site and no significant effect on the kinetic parameters of the enzyme is observed. Adding more stabilizing mutations does not contribute to a higher thermostability); Methylophaga sp. [Loncar 2019]
- M260V (naturally occuring single nucleotide polymorphism of FMO3); Homo sapiens [Phillips 2007a]
- M434I (naturally occuring mutation causing trimethylaminuria or fish-odor-syndrome); Homo sapiens [Phillips 2007a]
- M66I (naturally occuring mutation causing trimethylaminuria or fish-odor-syndrome); Homo sapiens [Phillips 2007a]
- M66I (naturally occuring mutation involved in trimethylaminuria, the mutant fails to incorporate/retain the FAD cofactor); Homo sapiens [Yeung 2007]
- M82T (naturally occuring mutation causing trimethylaminuria or fish-odor-syndrome); Homo sapiens [Phillips 2007a]
- N114S (naturally occuring mutation causing trimethylaminuria or fish-odor-syndrome); Homo sapiens [Phillips 2007a]
- N413K (naturally occuring mutant of the FMO2*1 allele, the mutant shows higher kcat and Vmax, and increased thermosensitivity compared to the wild-type enzyme, activity is stabilized by NADPH); Homo sapiens [Krueger 2009]
- N413K (naturally occuring single nucleotide polymorphism of FMO2, the mutant is similar to the wild-type enzyme); Homo sapiens [Phillips 2007a]
- N413K (the mutant of isoform FMO2 exhibits higher catalytic activity toward methyl-4-tolyl sulfide compared to the wild type enzyme); Homo sapiens [Siddens 2014]
- N61K (naturally occuring polymorphism of FMO3, frequency in different human populations, the mutation has an impact on protein structure, overview, the mutant shows altered substrate specificity compared to the wild-type mutant); Homo sapiens [Koukouritaki 2007]
- N61K (naturally occuring single nucleotide polymorphism of FMO3, the mutant shows reduced activity); Homo sapiens [Phillips 2007a, Phillips 2008]
- N61S (an active site polymorphic variant, the single-nucleotide polymorphism is leading to deleterious effects of oxidative stress. N-Oxygenation of benzydamine by the wild-type and N61S mutant variant of FMO3. In the absence of the substrate benzydamine (BZD), N61S produces higher amounts of H2O2 compared to wild-type); Homo sapiens [Catucci 2019]
- N61S (loss of function mutation of FMO3 results in trimethylaminuria or fish-odor-syndrome, the mutant enzyme is incapable of metabolizing trimethylamine to its non-odorous N-oxide, nuta this mutant is still active with methimazole, phenotype, overview); Homo sapiens [Phillips 2007a, Phillips 2008]
- N61S (naturally occuring mutation involved in trimethylaminuria, the mutant shows over 90% reduced activity with trimethylamine compared to the wild-type enzyme); Homo sapiens [Yeung 2007]
- P153L (loss of function mutation of FMO3 results in trimethylaminuria or fish-odor-syndrome, the mutant enzyme is incapable of metabolizing trimethylamine to its non-odorous N-oxide, phenotype, overview); Homo sapiens [Phillips 2007a]
- P153L (naturally occuring mutation causing trimethylaminuria or fish-odor-syndrome); Homo sapiens [Phillips 2007a]
- P153L (naturally occuring mutation involved in trimethylaminuria, the mutant shows over 90% reduced activity with trimethylamine compared to the wild-type enzyme); Homo sapiens [Yeung 2007]
- P457L (naturally occuring single nucleotide polymorphism of FMO4); Homo sapiens [Phillips 2007a]
- Q170K (pKa value 6.6 for N-oxygenation of 10-(N,N-dimethylaminooctyl)2-(trifluoromethyl)phenothiazene, compared with 6.9 for wild-type); Homo sapiens [Motika 2012]
- Q206H (pKa value 6.5 for N-oxygenation of 10-(N,N-dimethylaminooctyl)2-(trifluoromethyl)phenothiazene, compared with 6.9 for wild-type); Homo sapiens [Motika 2012]
- Q470X (naturally occuring mutation causing trimethylaminuria or fish-odor-syndrome); Homo sapiens [Phillips 2007a]
- Q472X (naturally occuring mutant of the FMO2*1 allele, more frequent in the sub-Sahara African population); Homo sapiens [Krueger 2009]
- Q472X (naturally occuring single nucleotide polymorphism of FMO2, inactive mutant); Homo sapiens [Phillips 2007a, Phillips 2008]
- R205C (naturally occuring genetic variant of isozyme FMO3, and site-directed mutagenesis, the mutant shows reduced activity with sulindac and methyl 4-toyl sulfide compared to the wild-type FMO3, and is almost substrate inhibited, wild-type FMO3 has no free cysteine residues in the native form); Homo sapiens [Shimizu 2007a]
- R205C (naturally occuring single nucleotide polymorphism of FMO3, the mutant shows highly reduced activity); Homo sapiens [Phillips 2008]
- R205C (naturally occuring single nucleotide polymorphism of FMO3, the mutant shows reduced activity); Homo sapiens [Phillips 2007a]
- R205C loss of function mutation of FMO3 results in trimethylaminuria or fish-odor-syndrome, the mutant enzyme is incapable of metabolizing trimethylamine to its non-odorous N-oxide, phenotype, overview; Homo sapiens [Allerston 2007]
- R223Q (naturally occuring mutation causing trimethylaminuria or fish-odor-syndrome); Homo sapiens [Phillips 2007a]
- R223Q (naturally occuring single nucleotide polymorphism of FMO1); Homo sapiens [Phillips 2007a]
- R238P (naturally occuring mutation causing trimethylaminuria or fish-odor-syndrome); Homo sapiens [Phillips 2007a]
- R238Q (naturally occuring single nucleotide polymorphism of FMO2); Homo sapiens [Phillips 2007a]
- R249X (naturally occuring single nucleotide polymorphism of FMO2, probably inactive mutant); Homo sapiens [Phillips 2007a]
- R378L (naturally occuring mutation causing trimethylaminuria or fish-odor-syndrome); Homo sapiens [Phillips 2007a]
- R391T (naturally occuring single nucleotide polymorphism of FMO2); Homo sapiens [Phillips 2007a]
- R492W (naturally occuring mutation involved in trimethylaminuria, the mutant fails to incorporate/retain the FAD cofactor); Homo sapiens [Yeung 2007]
- R500X (naturally occuring mutation causing trimethylaminuria or fish-odor-syndrome); Homo sapiens [Phillips 2007a]
- R502V (no activity with methimazole, KM-value for methyl p-tolyl sulfide is 70% of the wild-type value, Vmax with methyl p-tolyl sulfide is 70% of the wild-type value, KM-value for imipramine is is nearly identical to the the wild-type value, Vmax with imipramine is 49% of the wild-type value, KM-value for fenthion is 88% of the wild-type value, Vmax with fenthion is 55% of wild-type value, mutant of FMO1); Homo sapiens [Furnes 2004]
- R502X (natural genetic variant of isozyme FMO1, substrate specificity, overview); Homo sapiens [Krueger 2005]
- R502X (naturally occuring single nucleotide polymorphism of FMO1, the mutant shows substrate-dependent reduced activity compared to the wild-type enzyme); Homo sapiens [Phillips 2007a, Phillips 2008]
- R506S (naturally occuring single nucleotide polymorphism of FMO4); Homo sapiens [Phillips 2007a]
- R51G (naturally occuring mutation causing trimethylaminuria or fish-odor-syndrome); Homo sapiens [Phillips 2007a]
- S195L (naturally occuring mutant of the FMO2*1 allele, the mutant shows reduced activity and increased pH sensitivity and thermosensitivity compared to the wild-type enzyme, activity is stabilized by NADPH); Homo sapiens [Krueger 2009]
- S195L (naturally occuring single nucleotide polymorphism of FMO2, inactive mutant); Homo sapiens [Phillips 2007a]
- S195L (the mutant of isoform FMO2 exhibits lower catalytic activity toward methyl-4-tolyl sulfide and ethylene thiourea compared to the wild type enzyme); Homo sapiens [Siddens 2014]
- several single nucleotide polymorphisms cause loss of function mutation of FMO3 resulting in trimethylaminuria or fish-odor-syndrome, the mutant enzymes are incapable of metabolizing trimethylamine to its non-odorous N-oxide, haplotypes and phenotypes, overview; Homo sapiens [Allerston 2007]
- T201K (naturally occuring mutation causing trimethylaminuria or fish-odor-syndrome); Homo sapiens [Phillips 2007a]
- T308S (naturally occuring single nucleotide polymorphism of FMO4); Homo sapiens [Phillips 2007a]
- V143E (naturally occuring mutation causing trimethylaminuria or fish-odor-syndrome); Homo sapiens [Phillips 2007a]
- V257M (natural genetic variant of isozyme FMO3, substrate specificity, overview); Homo sapiens [Krueger 2005]
- V257M (naturally occuring genetic variant of isozyme FMO3, and site-directed mutagenesis, the mutant shows reduced activity with sulindac and methyl 4-toyl sulfide compared to the wild-type FMO3); Homo sapiens [Shimizu 2007a]
- V257M (naturally occuring mutation and site-directed mutagenesis, residue V257 is not in the immediate vicinity of the active site and is part of the hFMO3 insert region in a loop that protrudes from the NADP+-binding domain across the FAD-binding domain, the mutant exhibits a significant increase in all the kinetic parameters measured with substrate clomiphene with nearly two times faster clearance, while the clearance with substrate tamoxifen is reduced. The mutation has no effect on the clearance of GSK5182); Homo sapiens [Catucci 2018]
- V257M (naturally occuring mutation not involved in primary trimethylaminuria); Homo sapiens [Yeung 2007]
- V257M (naturally occuring polymorphic variant and site-directed mutagenesis, the melting temperature and activation energy of the mutant is nearly unaltered compared to the wild-type enzyme); Homo sapiens [Kim 2020]
- V257M (naturally occuring polymorphism of FMO3, the V257M polymorphic variant is predominantly present in Asians, the mutant shows reduced activity compared to the wild-type enzyme); Homo sapiens [Bortolussi 2021]
- V257M (naturally occuring single nucleotide polymorphism of FMO3, the mutant shows slightly reduced activity); Homo sapiens [Phillips 2007a]
- V257M (variant with 13.21% allele frequency. Mutation causes a transformation of the secondary structure. The presence of this mutant allele correlates significantly with a reduction in caffeine N-1-demethylating activity); Homo sapiens [Lee 2003]
- V257M loss of function mutation of FMO3 results in trimethylaminuria or fish-odor-syndrome, the mutant enzyme is incapable of metabolizing trimethylamine to its non-odorous N-oxide, phenotype, overview; Homo sapiens [Allerston 2007]
- V257M/E308G (naturally occuring polymorphism, the substitutions do not affect enzyme activity in vitro); Homo sapiens [Zhou 2006]
- V257M/M260V (naturally occuring genetic variant of isozyme FMO3, and site-directed mutagenesis, the mutant shows reduced activity with sulindac and methyl 4-toyl sulfide compared to the wild-type FMO3); Homo sapiens [Shimizu 2007a]
- V277A (naturally occuring single nucleotide polymorphism of FMO3); Homo sapiens [Phillips 2007a]
- V323A (naturally occuring single nucleotide polymorphism of FMO4); Homo sapiens [Phillips 2007a]
- V58I (naturally occuring mutation causing trimethylaminuria or fish-odor-syndrome); Homo sapiens [Phillips 2007a]
- W319A (site-directed mutagenesis, the mutant shows reduced activity compared to wild-type enzyme); Methylophaga sp. [Loncar 2019]
- W319F (site-directed mutagenesis, the mutant shows reduced activity compared to wild-type enzyme); Methylophaga sp. [Loncar 2019]
- W388X (naturally occuring mutation causing trimethylaminuria or fish-odor-syndrome); Homo sapiens [Phillips 2007a]
- W47A (insoluble inactive protein); Methylophaga sp. [Han 2013]
- W47F (soluble and active protein. The spectrum of the flavin displays a redshift, the kcat values for NADPH, trimethylamine, and methimazole, show a 5-8fold decrease, and primary kinetic isotope effect values are higher than in wild-type. Mutant displays reduced flexibility in active site residues and, in particular, the nicotinamide moiety of NADP+); Methylophaga sp. [Han 2013]
- Y207S (mutant exhibits very little indoxyl producing activity but the NADPH oxidase activity of the mutant is higher than that of the wild-type enzyme); Methylophaga aminisulfidivorans [Cho 2011]
- Y207W (site-directed mutagenesis, the mutant shows reduced activity compared to wild-type enzyme); Methylophaga sp. [Loncar 2019]
- Y207W (site-directed mutagenesis, the mutation leads to an increase in KM and kcat, as well as in catalytic efficiency, compared to wild-type enzyme); Methylophaga sp. [Loncar 2019]
- Y207W/W319A (site-directed mutagenesis, the mutant shows reduced activity compared to wild-type enzyme); Methylophaga sp. [Loncar 2019]
- Y228H (pKa value 7.9 for N-oxygenation of 10-(N,N-dimethylaminooctyl)2-(trifluoromethyl)phenothiazene, compared with 6.9 for wild-type); Homo sapiens [Motika 2012]

References:
[Lee 2003] Lee, J.K.; Kang, J.H.; Cha, Y.N.; Chung, W.G.; Park, C.S. Alteration of substrate specificity by common variants, E158K/E308G and V257M, in human hepatic drug-metabolizing enzyme, flavin-containing monooxygenase 3 (2003), Korean J. Physiol. Pharmacol., 7, 157-162.
[Furnes 2004] Furnes, B.; Schlenk, D. Evaluation of xenobiotic N- and S-oxidation by variant flavin-containing monooxygenase 1 (FMO1) enzymes (2004), Toxicol. Sci., 78, 196-203.
[Borbas 2006a] Borbas, T.; Zhang, J.; Cerny, M.A.; Liko, I.; Cashman, J.R. Investigation of structure and function of a catalytically efficient variant of the human flavin-containing monooxygenase form 3 (2006), Drug Metab. Dispos., 34, 1995-2002.
[Shimizu 2007a] Shimizu, M.; Yano, H.; Nagashima, S.; Murayama, N.; Zhang, J.; Cashman, J.R.; Yamazaki, H. Effect of genetic variants of the human flavin-containing monooxygenase 3 on N- and S-oxygenation activities (2007), Drug Metab. Dispos., 35, 328-330.
[Krueger 2006b] Krueger, S.K.; Vandyke, J.E.; Williams, D.E.; Hines, R.N. The role of flavin-containing monooxygenase (FMO) in the metabolism of tamoxifen and other tertiary amines (2006), Drug Metab. Rev., 38, 139-147.
[Koukouritaki 2007] Koukouritaki, S.B.; Poch, M.T.; Henderson, M.C.; Siddens, L.K.; Krueger, S.K.; VanDyke, J.E.; Williams, D.E.; Pajewski, N.M.; Wang, T.; Hines, R.N. Identification and functional analysis of common human flavin-containing monooxygenase 3 genetic variants (2007), J. Pharmacol. Exp. Ther., 320, 266-273.
[Zhou 2006] Zhou, J.; Shephard, E.A. Mutation, polymorphism and perspectives for the future of human flavin-containing monooxygenase 3 (2006), Mutat. Res., 612, 165-171.
[Krueger 2005] Krueger, S.K.; Williams, D.E. Mammalian flavin-containing monooxygenases: structure/function, genetic polymorphisms and role in drug metabolism (2005), Pharmacol. Ther., 106, 357-387.
[Yeung 2007] Yeung, C.K.; Adman, E.T.; Rettie, A.E. Functional characterization of genetic variants of human FMO3 associated with trimethylaminuria (2007), Arch. Biochem. Biophys., 464, 251-259.
[Phillips 2007a] Phillips, I.R.; Francois, A.A.; Shephard, E.A. The flavin-containing monooxygenases (FMOs): genetic variation and its consequences for the metabolism of therapeutic drugs (2007), Curr. Pharmacogenomics, 5, 292-313.
[Allerston 2007] Allerston, C.K.; Shimizu, M.; Fujieda, M.; Shephard, E.A.; Yamazaki, H.; Phillips, I.R. Molecular evolution and balancing selection in the flavin-containing monooxygenase 3 gene (FMO3) (2007), Pharmacogenet. Genomics, 17, 827-839.
[Alfieri 2008] Alfieri, A.; Malito, E.; Orru, R.; Fraaije, M.W.; Mattevi, A. Revealing the moonlighting role of NADP in the structure of a flavin-containing monooxygenase (2008), Proc. Natl. Acad. Sci. USA, 105, 6572-6577.
[Phillips 2008] Phillips, I.R.; Shephard, E.A. Flavin-containing monooxygenases: mutations, disease and drug response (2008), Trends Pharmacol. Sci., 29, 294-301.
[Mitchell 2008] Mitchell, S. Flavin mono-oxygenase (FMO) - The other oxidase (2008), Curr. Drug Metab., 9, 280-284.
[Krueger 2009] Krueger, S.K.; Henderson, M.C.; Siddens, L.K.; VanDyke, J.E.; Benninghoff, A.D.; Karplus, P.A.; Furnes, B.; Schlenk, D.; Williams, D.E. Characterization of sulfoxygenation and structural implications of human flavin-containing monooxygenase isoform 2 (FMO2.1) variants S195L and N413K (2009), Drug Metab. Dispos., 37, 1785-1791.
[Han 2013] Han, A.; Robinson, R.M.; Badieyan, S.; Ellerbrock, J.; Sobrado, P. Tryptophan-47 in the active site of Methylophaga sp. strain SK1 flavin-monooxygenase is important for hydride transfer (2013), Arch. Biochem. Biophys., 532, 46-53.
[Motika 2012] Motika, M.S.; Zhang, J.; Ralph, E.C.; Dwyer, M.A.; Cashman, J.R. pH dependence on functional activity of human and mouse flavin-containing monooxygenase 5 (2012), Biochem. Pharmacol., 83, 962-968.
[Cho 2011] Cho, H.J.; Cho, H.Y.; Kim, K.J.; Kim, M.H.; Kim, S.W.; Kang, B.S. Structural and functional analysis of bacterial flavin-containing monooxygenase reveals its ping-pong-type reaction mechanism (2011), J. Struct. Biol., 175, 39-48.
[Siddens 2014] Siddens, L.K.; Krueger, S.K.; Henderson, M.C.; Williams, D.E. Mammalian flavin-containing monooxygenase (FMO) as a source of hydrogen peroxide (2014), Biochem. Pharmacol., 89, 141-147 .
[Fennema 2016] Fennema, D.; Phillips, I.R.; Shephard, E.A. Trimethylamine and trimethylamine N-oxide, a flavin-containing monooxygenase 3 (FMO3)-mediated host-microbiome metabolic axis implicated in health and disease (2016), Drug Metab. Dispos., 44, 1839-1850 .
[Bortolussi 2021] Bortolussi, S.; Catucci, G.; Gilardi, G.; Sadeghi, S.J. N- and S-oxygenation activity of truncated human flavin-containing monooxygenase 3 and its common polymorphic variants (2021), Arch. Biochem. Biophys., 697, 108663 .
[Catucci 2018] Catucci, G.; Bortolussi, S.; Rampolla, G.; Cusumano, D.; Gilardi, G.; Sadeghi, S.J. Flavin-containing monooxygenase 3 polymorphic variants significantly affect clearance of tamoxifen and clomiphene (2018), Basic Clin. Pharmacol. Toxicol., 123, 687-691 .
[Catucci 2019] Catucci, G.; Gao, C.; Rampolla, G.; Gilardi, G.; Sadeghi, S.J. Uncoupled human flavin-containing monooxygenase 3 releases superoxide radical in addition to hydrogen peroxide (2019), Free Radic. Biol. Med., 145, 250-255 .
[Loncar 2019] Loncar, N.; van Beek, H.L.; Fraaije, M.W. Structure-based redesign of a self-sufficient flavin-containing monooxygenase towards indigo production (2019), Int. J. Mol. Sci., 20, 6148 .
[Kim 2020] Kim, J.; Lee, H.; Roh, Y.J.; Kim, H.U.; Shin, D.; Kim, S.; Son, J.; Lee, A.; Kim, M.; Park, J.; Hwang, S.Y.; Kim, K.; Lee, Y.K.; Jung, H.S.; Hwang, K.Y.; Lee, B.C. Structural and kinetic insights into flavin-containing monooxygenase and calponin-homology domains in human MICAL3 (2020), IUCrJ, 7, 90-99 .